Curated chemical-gene interactions, Comparative Toxicogenomics Database
Organism: Mus musculus

The compound results in increased expression of mRNA:
- Il6, Pik3r1, Pparg, Slc2a4, Tnf (PMID 21870829)
- Bax, Casp3, Trp53 (PMID 33058431)
- Sod2 (PMID 33242462)

The compound results in decreased expression of mRNA:
- Fasn, Hmgcr (PMID 21870829)
- Bcl2 (PMID 33058431)

The compound results in increased activity of protein:
- Gsta1, Nqo1 (PMID 15944151)
- Cs (PMID 31306686)

The compound results in decreased expression of protein:
- Bcl2, Gpt (PMID 33058431)

The compound results in decreased activity of protein:
- Ache (PMID 20854806)

The compound results in increased expression of protein:
- Bax (PMID 33058431)

The compound results in increased localization of protein:
- Nfe2l2 (PMID 15944151)

Interactions in context:
- the compound inhibits the reaction [Cisplatin results in increased expression of ABCC1 protein] (PMID 25043994)
- the compound inhibits the reaction [Cisplatin results in increased expression of ABCC2 protein] (PMID 25043994)
- the compound affects the reaction [sodium arsenate affects the expression of AFP protein] (PMID 37797956)
- the compound inhibits the reaction [Rotenone results in decreased phosphorylation of AKT1 protein] (PMID 36048341)
- the compound inhibits the reaction [Aluminum Chloride results in increased expression of BAX protein] (PMID 28623112)
- the compound inhibits the reaction [Cisplatin results in increased expression of BAX protein] (PMID 25043994)
- the compound inhibits the reaction [sodium arsenite results in increased expression of BAX mRNA] (PMID 33242462)
- the compound inhibits the reaction [Aluminum Chloride results in decreased expression of BCL2 protein] (PMID 28623112)
- the compound inhibits the reaction [sodium arsenite results in decreased expression of BCL2 mRNA] (PMID 33242462)
- the compound inhibits the reaction [Cisplatin results in increased cleavage of CASP3 protein] (PMID 25043994)
- the compound inhibits the reaction [sodium arsenite results in increased expression of CASP3 mRNA] (PMID 33242462)
- the compound inhibits the reaction [sodium arsenite results in increased expression of CASP3 protein] (PMID 33242462)
- the compound inhibits the reaction [Aluminum Chloride results in increased expression of CASP8 protein] (PMID 28623112)
- the compound inhibits the reaction [Aluminum Chloride results in decreased activity of CAT protein] (PMID 28623112)
- the compound inhibits the reaction [sodium arsenite results in decreased activity of CAT protein] (PMID 33242462)
- the compound inhibits the reaction [sodium arsenite results in decreased expression of CAT mRNA] (PMID 33242462)
- the compound inhibits the reaction [Acetaminophen results in increased expression of CCL2 mRNA] (PMID 26079055)
- the compound inhibits the reaction [Acetaminophen results in increased secretion of CCL2 protein] (PMID 26079055)
- the compound inhibits the reaction [Lipopolysaccharides results in increased secretion of CCL2 protein] (PMID 31306686)
- the compound inhibits the reaction [Cisplatin results in increased expression of CCND1 protein] (PMID 25043994)
- the compound affects the reaction [sodium arsenate affects the expression of CEACAM20 protein] (PMID 37797956)
- [the compound co-treated with Zymosan] results in decreased expression of COX2 protein (PMID 30481570)
- the compound inhibits the reaction [Zymosan results in increased expression of COX2 protein] (PMID 30481570)
- the compound inhibits the reaction [Acetaminophen results in increased expression of CXCL1 mRNA] (PMID 26079055)
- the compound inhibits the reaction [Acetaminophen results in increased secretion of CXCL1 protein] (PMID 26079055)
- the compound inhibits the reaction [Cisplatin results in increased expression of CYP2E1 protein] (PMID 25043994)
- the compound inhibits the reaction [Rotenone results in decreased expression of FFAR1 mRNA] (PMID 36048341)
- the compound inhibits the reaction [Rotenone results in decreased expression of FFAR2 mRNA] (PMID 36048341)
- the compound inhibits the reaction [sodium arsenite results in decreased expression of FSHB protein] (PMID 33242462)
- [the compound co-treated with Rotenone] results in increased secretion of GCG protein (PMID 36048341)
- the compound inhibits the reaction [Rotenone results in decreased expression of GLP1R protein] (PMID 36048341)
- the compound inhibits the reaction [Aluminum Chloride results in increased activity of GPT protein] (PMID 28623112)
- the compound inhibits the reaction [sodium arsenite results in decreased expression of GPX1 mRNA] (PMID 33242462)
- the compound inhibits the reaction [Rotenone results in decreased phosphorylation of GSK3B protein] (PMID 36048341)
- the compound inhibits the reaction [sodium arsenite results in decreased activity of GSR protein] (PMID 33242462)
- the compound inhibits the reaction [sodium arsenite results in decreased expression of GSR mRNA] (PMID 33242462)
- the compound inhibits the reaction [Cisplatin results in increased expression of HMOX1 protein] (PMID 25043994)
- the compound inhibits the reaction [Acetaminophen results in increased expression of IL1B mRNA] (PMID 26079055)
- the compound inhibits the reaction [Acetaminophen results in increased secretion of IL1B protein] (PMID 26079055)
- the compound inhibits the reaction [sodium arsenite results in increased expression of IL1B protein] (PMID 33242462)
- the compound inhibits the reaction [Acetaminophen results in increased expression of IL6 mRNA] (PMID 26079055)
- the compound inhibits the reaction [Acetaminophen results in increased secretion of IL6 protein] (PMID 26079055)
- the compound inhibits the reaction [sodium arsenite results in increased expression of IL6 protein] (PMID 33242462)
- the compound inhibits the reaction [Tetradecanoylphorbol Acetate results in increased activity of JUN protein] (PMID 15944151)
- the compound inhibits the reaction [sodium arsenite results in decreased expression of LHB protein] (PMID 33242462)
- the compound inhibits the reaction [Tetradecanoylphorbol Acetate results in increased phosphorylation of MAP2K4 protein] (PMID 15944151)
- the compound inhibits the reaction [Tetradecanoylphorbol Acetate results in increased phosphorylation of MAPK1 protein] (PMID 15944151)
- the compound inhibits the reaction [Tetradecanoylphorbol Acetate results in increased phosphorylation of MAPK14 protein] (PMID 15944151)
- the compound inhibits the reaction [Tetradecanoylphorbol Acetate results in increased phosphorylation of MAPK3 protein] (PMID 15944151)
- the compound inhibits the reaction [Acetaminophen results in increased expression of MPO protein] (PMID 26079055)
- the compound inhibits the reaction [Acetaminophen results in increased expression of MYD88 protein] (PMID 26079055)
- [the compound co-treated with Acetaminophen] affects the localization of and results in increased activity of NFE2L2 protein (PMID 29136249)
- the compound inhibits the reaction [sodium arsenite results in decreased expression of NFE2L2 mRNA] (PMID 33242462)
- NFE2L2 gene mutant form results in decreased susceptibility to the compound (PMID 29136249)
- the compound inhibits the reaction [Tetradecanoylphorbol Acetate results in increased degradation of NFKBIA protein] (PMID 20026373)
- the compound inhibits the reaction [Tetradecanoylphorbol Acetate results in increased phosphorylation of and results in increased activity of NFKBIB protein] (PMID 20026373)
- the compound inhibits the reaction [Lipopolysaccharides results in increased expression of NOS2 protein] (PMID 31306686)
- the compound inhibits the reaction [sodium arsenite results in increased expression of NOS2 mRNA] (PMID 33242462)
- the compound inhibits the reaction [Tetradecanoylphorbol Acetate results in increased expression of NOS2 protein] (PMID 20026373)
- the compound inhibits the reaction [[Tetradecanoylphorbol Acetate results in increased expression of NOS2 protein] which results in increased abundance of Nitrites] (PMID 20026373)
- the compound promotes the reaction [Cisplatin results in increased expression of PCNA protein] (PMID 25043994)
- the compound inhibits the reaction [Rotenone results in decreased phosphorylation of PIK3R1 protein] (PMID 36048341)
- the compound inhibits the reaction [Cisplatin results in increased expression of PTGS2 protein] (PMID 25043994)
- the compound inhibits the reaction [Lipopolysaccharides results in increased expression of PTGS2 protein] (PMID 31306686)
- the compound inhibits the reaction [Tetradecanoylphorbol Acetate results in increased activity of and results in increased expression of PTGS2 protein] (PMID 20026373)
- the compound inhibits the reaction [Acetaminophen results in increased expression of and results in increased phosphorylation of and affects the localization of RELA protein] (PMID 26079055)
- the compound inhibits the reaction [Tetradecanoylphorbol Acetate results in increased activity of RELA protein] (PMID 20026373)
- the compound inhibits the reaction [Cisplatin results in decreased expression of SLC22A2 protein] (PMID 25043994)
- the compound inhibits the reaction [Rotenone results in increased expression of SNCA protein] (PMID 36048341)
- the compound inhibits the reaction [Rotenone results in increased phosphorylation of SNCA protein] (PMID 36048341)
- the compound inhibits the reaction [sodium arsenite results in decreased expression of SOD2 mRNA] (PMID 33242462)
- the compound inhibits the reaction [Acetaminophen results in increased expression of TLR3 protein] (PMID 26079055)
- the compound inhibits the reaction [Acetaminophen results in increased expression of TLR4 protein] (PMID 26079055)
- the compound inhibits the reaction [Acetaminophen results in increased expression of TNF mRNA] (PMID 26079055)
- the compound inhibits the reaction [Acetaminophen results in increased secretion of TNF protein] (PMID 26079055)
- the compound inhibits the reaction [Cisplatin results in increased expression of TNF protein] (PMID 25043994)
- the compound inhibits the reaction [Lipopolysaccharides results in increased secretion of TNF protein] (PMID 31306686)
- the compound inhibits the reaction [sodium arsenite results in increased expression of TNF protein] (PMID 33242462)
- the compound inhibits the reaction [Cisplatin results in increased expression of TRP53 protein] (PMID 25043994)

Effects on cell and tissue processes:
- the compound results in decreased blood coagulation, in Blood (PMID 27704645)
- the compound inhibits the reaction [Rotenone results in decreased cell redox homeostasis], in Brain (PMID 36048341)
- the compound inhibits the reaction [sodium arsenite results in decreased cellular metabolic process], in Epididymis (PMID 33242462)
- the compound inhibits the reaction [Aluminum Chloride results in increased cellular response to DNA damage stimulus], in Liver (PMID 28623112)
- the compound inhibits the reaction [Cisplatin results in increased detection of oxidative stress], in Kidney (PMID 25043994)
- the compound inhibits the reaction [[sodium arsenite affects glutathione metabolic process] which results in decreased abundance of Glutathione], in Testis (PMID 33242462)
- the compound inhibits the reaction [sodium arsenite results in decreased glutathione peroxidase activity], in Testis (PMID 33242462)
- the compound results in increased glutathione peroxidase activity, in Testis (PMID 33242462)
- the compound inhibits the reaction [Aluminum Chloride results in increased L-aspartate:2-oxoglutarate aminotransferase activity], in Serum (PMID 28623112)
- the compound results in decreased lipid biosynthetic process, in 3T3-L1 Cells, Adipocytes (PMID 31306686)
- the compound inhibits the reaction [Aluminum Chloride results in increased lipid catabolic process], in Liver (PMID 28623112)
- the compound inhibits the reaction [Griseofulvin results in increased lipid catabolic process], in Liver (PMID 24523661)
- the compound inhibits the reaction [[sodium arsenite affects lipid catabolic process] which results in increased abundance of Lipid Peroxides], in Testis (PMID 33242462)
- the compound inhibits the reaction [Rotenone results in decreased memory], in Brain (PMID 36048341)
- the compound affects the reaction [[sodium arsenate affects metabolic process] which affects the abundance of 11-hydroxyprogesterone], in Intestines (PMID 37797956)
- the compound affects the reaction [[sodium arsenate affects metabolic process] which affects the abundance of 2-amino-4-methylenecyclopentane-1-carboxylic acid], in Intestines (PMID 37797956)
- the compound affects the reaction [[sodium arsenate affects metabolic process] which affects the abundance of Cantharidin], in Intestines (PMID 37797956)
- the compound affects the reaction [[sodium arsenate affects metabolic process] which affects the abundance of Citric Acid], in Intestines (PMID 37797956)
- the compound affects the reaction [[sodium arsenate affects metabolic process] which affects the abundance of Deoxycytidine Monophosphate], in Intestines (PMID 37797956)
- the compound affects the reaction [[sodium arsenate affects metabolic process] which affects the abundance of dopamine 3-O-sulfate], in Intestines (PMID 37797956)
- the compound affects the reaction [[sodium arsenate affects metabolic process] which affects the abundance of Hydroxylysine], in Intestines (PMID 37797956)
- the compound affects the reaction [[sodium arsenate affects metabolic process] which affects the abundance of inproquone], in Intestines (PMID 37797956)
- the compound affects the reaction [[sodium arsenate affects metabolic process] which affects the abundance of Sulfanilic Acids], in Intestines (PMID 37797956)
- the compound inhibits the reaction [Rotenone results in decreased motor behavior], in Brain (PMID 36048341)
- the compound results in increased negative regulation of fat cell differentiation, in 3T3-L1 Cells (PMID 26901177)
- the compound inhibits the reaction [Lipopolysaccharides results in increased nitric oxide biosynthetic process], in RAW 264.7 Cells, Macrophages (PMID 31306686)
- the compound inhibits the reaction [[sodium arsenite affects nitric oxide metabolic process] which results in increased abundance of Nitric Oxide], in Testis (PMID 33242462)
- the compound inhibits the reaction [Acetaminophen results in increased positive regulation of reactive oxygen species biosynthetic process], in Liver (PMID 29136249)
- the compound inhibits the reaction [[Lipopolysaccharides results in increased prostaglandin biosynthetic process] which results in increased abundance of Dinoprostone], in RAW 264.7 Cells, Macrophages (PMID 31306686)
- the compound inhibits the reaction [Hydrogen Peroxide results in increased reactive oxygen species biosynthetic process], in RAW 264.7 Cells, Macrophages, Intracellular Space (PMID 31306686)
- the compound inhibits the reaction [Lipopolysaccharides results in increased reactive oxygen species biosynthetic process], in RAW 264.7 Cells, Macrophages, Intracellular Space (PMID 31306686)
- the compound affects response to arsenic-containing substance, in Blood (PMID 37797956)
- the compound affects response to arsenic-containing substance, in Liver (PMID 37797956)
- the compound affects response to arsenic-containing substance, in Kidney (PMID 37797956)
- [the compound affects response to arsenic-containing substance] which results in increased abundance of Arsenic, in Blood (PMID 37797956)
- [the compound affects response to arsenic-containing substance] which results in increased abundance of Arsenic, in Liver (PMID 37797956)
- [the compound affects response to arsenic-containing substance] which results in increased abundance of Arsenic, in Kidney (PMID 37797956)
- the compound inhibits the reaction [sodium arsenite results in decreased spermatogenesis], in Epididymis (PMID 33242462)
- the compound inhibits the reaction [Aluminum Chloride results in decreased superoxide dismutase activity], in Liver (PMID 28623112)
- the compound inhibits the reaction [sodium arsenite results in decreased superoxide dismutase activity], in Testis (PMID 33242462)
- the compound inhibits the reaction [[sodium arsenite affects testosterone secretion] which results in decreased abundance of Testosterone], in Plasma (PMID 33242462)
- the compound results in decreased triglyceride biosynthetic process, in 3T3-L1 Cells, Adipocytes (PMID 31306686)

Compound: Chlorogenic Acid (MeSH D002726)
